Regulon: Cobalamin regulon
Organism: Caulobacter segnis ATCC 21756
Source: RegPrecise 3
Regulator type: RNA regulatory element
Size: 13 genes in 3 operons
Method: comparative genomics reconstruction; positions are relative to the first gene's start codon
Biological process: Cobalamin biosynthesis
Effector: Adenosylcobalamin
Regulator family: RF00174
Regulog: Cobalamin - Caulobacterales

Regulated operons:
Operon btuR-cfrX
  Element: CTACGCCGGACCTCG... at -221 (score 87.9)
  btuR (Cseg_1584): Cob(I)alamin adenosyltransferase (EC 2.5.1.17)
  cfrX (Cseg_1585): hypothetical protein
Operon btuB-cobD-btuF-btuC-btuD-cbiB-cbiP-cobT-cobS
  Element: GGCCTTGCGACGCGT... at -331 (score 116.9)
  btuB (Cseg_1992): Outer membrane vitamin B12 receptor BtuB
  cobD (Cseg_1993): L-threonine 3-O-phosphate decarboxylase (EC 4.1.1.81)
  btuF (Cseg_1994): Vitamin B12 ABC transporter, B12-binding component BtuF
  btuC (Cseg_1995): Vitamin B12 ABC transporter, permease component BtuC
  btuD (Cseg_1996): Vitamin B12 ABC transporter, ATPase component BtuD
  cbiB (Cseg_1997): Adenosylcobinamide-phosphate synthase
  cbiP (Cseg_1998): Cobyric acid synthase
  cobT (Cseg_1999): Nicotinate-nucleotide--dimethylbenzimidazole phosphoribosyltransferase (EC 2.4.2.21)
  cobS (Cseg_2000): cobalamin 5'-phosphate synthase
Operon Cseg_1811-metE
  Element: CGTTTGATAGGGTTG... at -317 (score 115.1)
  Cseg_1811: hypothetical protein
  metE (Cseg_1810): 5-methyltetrahydropteroyltriglutamate--homocysteine methyltransferase (EC 2.1.1.14)
